FKBP4
Type: protein
Organism: Homo sapiens
Identifier: Q02790
Protein name: Peptidyl-prolyl cis-trans isomerase FKBP4

Curated causal relations that act on it:
- PTPN2 (Tyrosine-protein phosphatase non-receptor type 2) down-regulates FKBP4 by dephosphorylation.
  Evidence (PMID 12552015; Homo sapiens, HeLa cell): We have documented that a cellular protein that binds the immunosuppressant drug fk506, termed the fk506-binding protein (fkbp52), interacts with the single-stranded d sequence within the aav inverted terminal repeats, inhibits viral second-strand dna synthesis, and consequently limits high-efficiency transgene expression. Deliberate overexpression of the murine wild-type (wt) tc-ptp gene, but not that of a cysteine-to-serine (c-s) mutant, caused tyrosine dephosphorylation of fkbp52, leading to efficient viral second-strand dna synthesis and resulting in a significant increase in aav-mediated transduction efficiency in hela cells in vitro.
- CSNK2A1 (Casein kinase II subunit alpha) down-regulates the activity of FKBP4 by phosphorylation at Thr143 (EFKGEDLtEEEDGGI).
  Evidence (PMID 9405642; in vitro): Thr-143 in the hinge I region was identified as the major phosphorylation site for CK2.   Most importantly, CK2-phosphorylated FKBP52 did not bind to HSP90
- SRMS (Tyrosine-protein kinase Srms) down-regulates the activity of FKBP4 by phosphorylation.
  Evidence (PMID 34077419; Homo sapiens): Together, these data indicate that SRMS inhibits the scaffolding function of its endogenous substrate FKBP51, thus antagonizing FKBP51-dependent inactivation of AKT (S4E Fig). We demonstrate that SRMS phosphorylates FKBP51 to inhibit its scaffolding activity and promote its degradation through the ubiquitin-proteasome pathway.